Organism: Salmonella newport (strain SL254)

Member: Lipopolysaccharide core heptose(II)-phosphate phosphatase, gene ais (SNSL254_A2481), UniProt B4SYW8, EC 3.1.3.-
  Location: Periplasm
  Function: Catalyzes the dephosphorylation of heptose(II) of the outer membrane lipopolysaccharide core.
  Evidence for the pathway: by sequence model

Pathway: lipopolysaccharide metabolism (bacterial outer membrane biogenesis) in Salmonella newport (strain SL254).
